Double-edged sword of metabolic reprogramming in GBM, showing the balance between resistance mechanisms and therapeutic vulnerability
Targeting metabolic reprogramming in glioblastoma as a new strategy to overcome therapy resistance. Simona D’Aprile, et al. Front Cell Dev Biol. 2025;13(NA). PMC11897528, F5

The double-edged sword of metabolic reprogramming in GBM, showing the balance between resistance mechanisms and therapeutic vulnerability. (A) Glucose metabolism in therapy resistance: GBM cells increase glucose uptake through GLUT1 and funnel it towards glycolysis and lactate production, leading to resistance to radiotherapy and chemotherapy. (B) Glucose metabolism as therapeutic target: pharmacological agents such as 2-DG and inhibitor of GLUT1 transporter can alter glucose metabolism, reducing cancer cell proliferation. By promoting PKM2 tetramerization, DMAMCL shifts cellular metabolism towards OXPHOS. Drugs such as metformin and IACS-010759 disrupt OXPHOS, thereby limiting cell proliferation. (C) Lipid metabolism in therapy resistance: upregulation of FABP increases the shuttle of fatty acids to various cellular compartments, including mitochondria, where fatty acids are converted in MUFAs by SCD1, providing an accessible energy source that promotes cell surviving. Moreover, GBM cells rely on exogenous cholesterol for survival and suppress LXR ligand synthesis, which enables to access a nearly limitless supply of cholesterol to fuel their growth. (D) Lipid metabolism as therapeutic target: LXR agonist promotes LXR activity which through a negative feedback regulation, decreases cholesterol levels by promoting the expression of efflux cholesterol transporters ABCA1. (E) Nucleotide metabolism in therapy resistance: through the upregulation of enzymes like IMPDH1 and IMPDH2, GBM increases the de novo synthesis of GTP, essential for DNA damage repair. Moreover, TMZ administration induces epigenetic modifications that upregulate the expression of ARL13B, which binding to IMPH2, suppress the purine salvage pathway. The shift towards the de novo synthesis gives GBM cells a self-sufficient means of producing nucleotide, supporting both their growth and their abilities to evade therapies. (F) Nucleotide metabolism as therapeutic target: targeting IMPDH2 with Mycophenolate Mofetil disrupts GTP synthesis, sensitizing GBM to radiotherapy. Additionally, the combination of TMZ with guanosine destabilizes mitochondrial membrane potential, inducing apoptosis, while the activation of adenosine receptors further amplifies cytotoxicity. (G) Iron metabolism in therapy resistance: GBM cells exhibit decreased expression of IRP1, leading to the upregulation of genes involved in iron homeostasis such as FPN1 and LCN2. This upregulation promotes iron export from the cell, reducing the intracellular iron pool and consequently ferroptosis. (H) Iron metabolism as therapeutic target: inhibition of System Xc−, which supports GSH synthesis, or inhibition of GPX4 using RSL3 disrupts GBM antioxidant defenses. This disruption promotes lipid peroxidation and triggers ferroptosis. ABCA1, ATP-binding cassette sub-family A member 1; ARL13B, ADP-rybosylation factor-like protein 13B; 2-DG, 2-deoxyglucose; FABP, fatty acid binding protein; FPN1, ferroportin 1; GSH, glutathione; GPX4, Glutathione peroxidase 4; IMPDH, inosine monophosphate dehydrogenase; LXR, liver X receptor; LCN2, lipocalin 2; MUFA, monounsatured fatty acids; PKM2, pyruvate kinase M2; SCD1, stearoyl-CoA Desaturase 1; TMZ, temozolomide. Dashed arrows indicate indirect interactions. Solid arrows indicate direct interactions

Text mining of the figure suggests these Homo sapiens genes: HK2, ABCA1, FASN, AR, LCN2, IMPDH2, GPX4, RELB
